Pathway: adenosylcobalamin biosynthesis
Organism: Geobacter sulfurreducens (strain ATCC 51573 / DSM 12127 / PCA)

Class: Cofactor biosynthesis

Member: Cobalt transport protein CbiM, gene cbiM (GSU3004), UniProt Q748J7
  Location: Cell inner membrane; Multi-pass membrane protein
  Function: Part of the energy-coupling factor (ECF) transporter complex CbiMNOQ involved in cobalt import.
  Evidence for the pathway: by sequence model

Sub-pathway: cob(II)yrinate a,c-diamide from sirohydrochlorin (anaerobic route)
Step 6 of 10: Cobalt-precorrin-5B C(1)-methyltransferase, gene cbiD (GSU2997), UniProt P61985, EC 2.1.1.195
  Co-precorrin-5B + S-adenosyl-L-methionine = Co-precorrin-6A + S-adenosyl-L-homocysteine [RHEA:26285]
  Function: Catalyzes the methylation of C-1 in cobalt-precorrin-5B to form cobalt-precorrin-6A.
  Evidence for the pathway: by sequence model
